Automatic matches of the figure's words to Homo sapiens gene names (unchecked): NOTCH2, TCL1A, BCR, CARD11, MYD88, CD40, MAP3K14, TRAF3, BIRC3, KLF2, TNFAIP3
Automatic matches of the figure's words to Mus musculus gene names (unchecked): Notch2, Bcr, Card11, Myd88, Cd40, Map3k14, Traf3, Birc3, Klf2, Tnfaip3

Caption: Summary of lymphomagenesis of SMZL created using BioRender.com thanks to these two reviews [,]. The mutation of NOTCH2 (arising in 10–25% of SMZLs) will lead to the translocation of its intracellular domain to the nucleus, inducing a constitutive activation of this pathway and resulting in the transcription of multiple genes. It is associated with mutations that will have the effect of activating the NFκB pathway, such as CARD11 (among 8% of cases) or MYD88 via Toll-like receptors (TLRs). The canonical pathway for the NFκB activation also passes through IKKb (itself mutated in 4% SMZL). Other mutations impact the MAP3K14 pathway, involving TRAF3 and BIRC3 (mutated in 4% of SMZLs) complexes, leading to the activation of NFκB via its non-canonical pathway, passing through IKKa. Other mutations are inhibitory, such as the KLF2 (25%) or TNFAIP3 (13%) mutations. Apart from mutations, these two molecules play a role in inhibiting the NFκB pathway. Created with BioRender.com, accessed on 6 September 2021. Abbreviations: BIRC3, baculoviral IAP repeat-containing protein 3; BCR, B-cell receptor; CARD11, caspase recruitment domain-containing family member 11; CD40, cluster of differentiation 40; IGVH: immunoglobulin G heavy chain; IKKa/b, inhibitor of nuclear factor kappa B kinase subunit alpha/beta; KLF2, Krüppel-like factor 2; MAPK, mitogen-activated protein kinase; MYD88, myeloid differentiation primary response 88; NEMO, NF-kappa-B essential modulator; NFκB, nuclear factor kappa B; NOTCH, neurogenic locus notch homolog protein; TCL1A, T cell leukemia family AKT coactivator A; TLR, Toll-like receptor; TME, tumor microenvironment; TNFAIP3, tumor necrosis factor alpha-induced protein 3; TP53, tumor protein P53; TRAF3, tumor necrosis factor receptor-associated factor 3.
Paper: New Insights into the Biology and Diagnosis of Splenic Marginal Zone Lymphomas. Marie Donzel, et al. Curr Oncol. 2021 Oct;28(5):3430-3447. PMC8482189, F3
Pathway figure: New Insights into the Biology and Diagnosis of Splenic Marginal Zone Lymphomas
